Possible Homo sapiens genes, matched automatically to the figure's text: OPN1MW, HTR1A, IGKV2D-29, CNR2, CNR1, TRPV1, GPR55

Caption: The diverse signaling targets of cannabidiol (CBD). CBD interacts with many receptors responsible for functions of the endocannabinoid system, the serotonergic system, and other signaling pathways. CB1 and CB2, cannabinoid receptor 1 and 2; 5-HT1A, 5-hydroxytryptamine (aka, serotonin) receptor 1A; A2A, adenosine receptor 2A; PPARγ, peroxisome proliferator-activated receptor gamma; TRPV1, transient receptor potential cation channel subfamily V1; GABAA, γ-aminobutyric acid type A; GPR55, G-protein-coupled receptor 55
Paper: Cannabidiol (CBD) and Colorectal Tumorigenesis: Potential Dual Modulatory Roles via the Serotonergic Pathway. Zhenhua Liu, et al. Curr Oncol. 2025 Jul;32(7). PMC12293229, F2
Pathway figure: Diverse signaling targets of cannabidiol (CBD)
